BRSK1 (BR serine/threonine kinase 1)
Homo sapiens, Phospho.ELM

Substrates and sites (2):
- CDC25B (cell division cycle 25B): S375
- CDC25C (cell division cycle 25C): S216
